Molecular mechanisms of azole resistance
Clinical, Cellular, and Molecular Factors That Contribute to Antifungal Drug Resistance. Theodore C. White, et al. Clin Microbiol Rev. 1998 Apr;11(2):382-402. PMC106838, F1

Molecular mechanisms of azole resistance. In a susceptible cell, azole drugs enter the cell through an unknown mechanism, perhaps by passive diffusion. The azoles then inhibit Erg11 (pink circle), blocking the formation of ergosterol. Two types of efflux pumps are expressed at low levels. The CDR proteins are ABCT with both a membrane pore (green tubes) and two ABC domains (green circles). The MDR protein is an MF with a membrane pore (red tubes). In a “model” resistant cell, the azoles also enter the cell through an unknown mechanism. The azole drugs are less effective against Erg11 for two reasons; the enzyme has been modified by specific point mutations (dark slices in pink circles) and the enzyme is overexpressed. Modifications in other enzymes in the ergosterol biosynthetic pathway contribute to azole resistance (dark slices in blue spheres). The sterol components of the plasma membrane are modified (darker orange of membrane). Finally, the azoles are removed from the cell by overexpression of the CDR genes (ABCT) and MDR (MF). The CDR genes are effective against many azole drugs, while MDR appears to be specific for fluconazole. Reprinted from reference with permission of the publisher.

Text mining of the figure suggests these Homo sapiens genes: ERG, CUZD1
